Organism: Mus musculus
Source: UbiBrowser, known E3 ligase substrates

Substrates (3):
- Akt1 (Akt serine/threonine kinase 1): PMID 32597970
- H2bc7 (H2B clustered histone 7): PMID 28825854
- H2ab1 (H2A.B variant histone 1): PMID 28825854

E3 family: RING
E3 ubiquitin ligase: Rnf8 (ring finger protein 8)
